A biochemical reaction

Equation:
ATP + HCO3- + Butanoyl-CoA + H+ <=> ADP + Orthophosphate + (2S)-Ethylmalonyl-CoA

Compounds:
* ATP (C00002, C10H16N5O13P3)
* ADP (C00008, C10H15N5O10P2)
* Orthophosphate (C00009, H3PO4)
* H+ (C00080, H)
* Butanoyl-CoA (C00136, C25H42N7O17P3S)
* HCO3- (C00288, HCO3)
* (2S)-Ethylmalonyl-CoA (C18026, C26H42N7O19P3S)

Substrate-product pairs:
* ATP / ADP (RC00002)
* Butanoyl-CoA / (2S)-Ethylmalonyl-CoA (RC00626)

Name of this reaction: butanoyl-CoA:carbon-dioxide ligase (ADP-forming)
KEGG reaction R08924

Enzymes:
* propionyl-CoA carboxylase (EC 6.4.1.3)

Comment:
* possibly two-step reaction (similar to R00742 or R04385+R04386)
